cyclic pyranopterin phosphate (cpd40065) in ModelSEED biochemistry

formula C10H11N5O7P, charge -1; SMILES Nc1nc2c(c(=O)[nH]1)NC1C(=O)C3OP(=O)([O-])OCC3OC1N2; InChIKey PWFXLXMPGSLEOZ-UHFFFAOYSA-M

Synonyms: 8-amino-10,12-dioxo-4,4a,5a,6,9,10,11,11a,12,12a-decahydro[1,3,2]dioxaphosphinino[4',5':5,6]pyrano[3,2-g]pteridin-2-olate 2-oxide

ChEBI 59648

Formed in:
- GTP => PPi + cyclic pyranopterin phosphate (rxn49768)
- (8S)-3',8-cyclo-7,8-dihydroguanosine 5'-triphosphate => PPi + cyclic pyranopterin phosphate (rxn52821)
Consumed in:
- H2O + cyclic pyranopterin phosphate + 2 [molybdopterin-synthase sulfur-carrier protein]-C-terminal Gly-NH-CH2-C(O)SH <=> 4 H+ + Molybdopterin + 2 [molybdopterin-synthase sulfur-carrier protein]-C-terminal Gly-Gly (rxn49766)